CXCR-GNB/G-ERK signaling pathway
KEGG network element N00152, Homo sapiens
Type: Reference

Definition
CXCL8 -> CXCR2 -> GNB/G -> RAS -> RAF1 -> MEK -> ERK

Steps
Step 1: CXCL8 activates CXCR2.
Step 2: CXCR2 activates GNB/G (GNB1, GNB2, GNB3, GNB4, GNB5, GNG2, GNG3, GNG4, GNG5, GNG7, GNG8, GNG10, GNG11, GNG12, GNG13, GNGT1, GNGT2).
Step 3: GNB/G activates RAS (HRAS, KRAS, NRAS).
Step 4: RAS activates RAF1.
Step 5: RAF1 activates MEK (MAP2K1, MAP2K2).
Step 6: MEK activates ERK (MAPK1, MAPK3).

Genes
  CXCL8; C-X-C motif chemokine ligand 8 (GeneID 3576)
  CXCR2; C-X-C motif chemokine receptor 2 (GeneID 3579)
  GNB1; G protein subunit beta 1 (GeneID 2782)
  GNB2; G protein subunit beta 2 (GeneID 2783)
  GNB3; G protein subunit beta 3 (GeneID 2784)
  GNB4; G protein subunit beta 4 (GeneID 59345)
  GNB5; G protein subunit beta 5 (GeneID 10681)
  GNG2; G protein subunit gamma 2 (GeneID 54331)
  GNG3; G protein subunit gamma 3 (GeneID 2785)
  GNG4; G protein subunit gamma 4 (GeneID 2786)
  GNG5; G protein subunit gamma 5 (GeneID 2787)
  GNG7; G protein subunit gamma 7 (GeneID 2788)
  GNG8; G protein subunit gamma 8 (GeneID 94235)
  GNG10; G protein subunit gamma 10 (GeneID 2790)
  GNG11; G protein subunit gamma 11 (GeneID 2791)
  GNG12; G protein subunit gamma 12 (GeneID 55970)
  GNG13; G protein subunit gamma 13 (GeneID 51764)
  GNGT1; G protein subunit gamma transducin 1 (GeneID 2792)
  GNGT2; G protein subunit gamma transducin 2 (GeneID 2793)
  HRAS; HRas proto-oncogene, GTPase (GeneID 3265)
  KRAS; KRAS proto-oncogene, GTPase (GeneID 3845)
  NRAS; NRAS proto-oncogene, GTPase (GeneID 4893)
  RAF1; Raf-1 proto-oncogene, serine/threonine kinase (GeneID 5894)
  MAP2K1; mitogen-activated protein kinase kinase 1 (GeneID 5604)
  MAP2K2; mitogen-activated protein kinase kinase 2 (GeneID 5605)
  MAPK1; mitogen-activated protein kinase 1 (GeneID 5594)
  MAPK3; mitogen-activated protein kinase 3 (GeneID 5595)

Network maps
  CXCR signaling (cancer) (nt06224)
  Kaposi sarcoma-associated herpesvirus (KSHV) (nt06164)

Pathways
  Chemokine signaling pathway (hsa04062)

References
  Waugh DJ and Wilson C. The interleukin-8 pathway in cancer. Clin Cancer Res 14:6735-41 (2008) PMID:18980965
  Campbell LM et al. Rationale and Means to Target Pro-Inflammatory Interleukin-8 (CXCL8) Signaling in Cancer. Pharmaceuticals (Basel) 6:929-59 (2013) PMID:24276377
